Organism: Homo sapiens

Regulation collected from pathway and interaction resources:
- Binding partners, no direction known: MAPK9 [HINT, HuRI, IntAct; PMID 33961781, 32296183]

Intercellular roles and location: intracellular, plasma membrane

Target: RASL10B
Identifier: Q96S79
Protein name: Ras-like protein family member 10B